MAP3K13: innate immunity interactions
Curated in InnateDB. Organism: Homo sapiens.

- Complex of 3 interactors (physical association). coimmunoprecipitation, fibroblast, kidney, PMID 12492477
- IKBKB physically interacts with MAP3K13 (physical interaction). coimmunoprecipitation, fibroblast, kidney, PMID 12492477
- MAP3K13 physically interacts with PRDX3 (physical interaction). coimmunoprecipitation, fibroblast, kidney, PMID 12492477; two hybrid, PMID 12492477